Type: peptide, approved drug

Targets:
GnRH1 receptor [Gnrhr] (agonist, full agonist; pIC50 9.1; rat; PMID 8013367)
GnRH1 receptor [GNRHR] (agonist, full agonist, selective; pKi 8.5-9.1; human; PMID 17095587)

Ligand: leuprolide